Betaine biosynthesis via choline pathway in Escherichia coli O157:H7

Class: Amine and polyamine biosynthesis

Member: High-affinity choline transport protein, gene betT (Z0401), UniProt P0ABD0
  choline(out) + H(+)(out) => choline(in) + H(+)(in) [RHEA:28843]
  Location: Cell inner membrane; Multi-pass membrane protein
  Function: High-affinity uptake of choline driven by a proton-motive force.
  Evidence for the pathway: by similarity
Regulator: HTH-type transcriptional regulator BetI, gene betI (Z0400), UniProt Q8X6C3
  Function: Repressor involved in the biosynthesis of the osmoprotectant glycine betaine. It represses transcription of the choline transporter BetT and the genes of BetAB involved in the synthesis of glycine betaine (By similarity).

Sub-pathway: betaine aldehyde from choline (cytochrome c reductase route)
Step 1 of 1: Oxygen-dependent choline dehydrogenase, gene betA (Z0398), UniProt Q8X6C6, EC 1.1.99.1, 1.2.1.8
  choline + A = betaine aldehyde + AH2 [RHEA:17433]
  betaine aldehyde + NAD(+) + H2O = glycine betaine + NADH + 2 H(+) [RHEA:15305]
  Cofactors: FAD
  Location: Cell membrane; Peripheral membrane protein
  Evidence for the pathway: by sequence model

Sub-pathway: betaine from betaine aldehyde
Step 1 of 1: Betaine aldehyde dehydrogenase, gene betB (Z0399), UniProt Q7AH91, EC 1.2.1.8
  betaine aldehyde + NAD(+) + H2O => glycine betaine + NADH + 2 H(+) [RHEA:15305]
  Cofactors: K(+)
  Evidence for the pathway: by sequence model
